Organism: Homo sapiens
EC: 5.1.99.1

## Reactions catalysed
Methylmalonyl-CoA => Methylmalonyl-CoA
S-Methylmalonyl-CoA => R-Methylmalonyl-CoA

Enzyme or complex: Methylmalonyl-CoA epimerase, mitochondrial (MCEE, UniProt Q96PE7)